RHEA:54868: (2E)-butenoyl-[ACP] + NADH + H(+) = butanoyl-[ACP] + NAD(+)

Left side:
- (2E)-butenoyl-[ACP]: GENERIC:9627; reactive part O-(S-2E-butenoylpantetheine-4'-phosphoryl)-L-serine residue (CHEBI:78453)
- NADH [NADH(2−)]: CHEBI:57945; formula C21H27N7O14P2, charge -2; SMILES NC(=O)C1=CN([C@@H]2O[C@H](COP(=O)([O-])OP(=O)([O-])OC[C@H]3O[C@@H](n4cnc5c(N)ncnc54)[C@H](O)[C@@H]3O)[C@@H](O)[C@H]2O)C=CC1
- H(+) [hydron]: CHEBI:15378; formula H, charge 1; SMILES [H+]
Right side:
- butanoyl-[ACP]: GENERIC:9628; reactive part O-(S-butanoylpantetheine-4'-phosphoryl)-L-serine residue (CHEBI:78454)
- NAD(+) [NAD(1−)]: CHEBI:57540; formula C21H26N7O14P2, charge -1; SMILES NC(=O)c1ccc[n+]([C@@H]2O[C@H](COP(=O)([O-])OP(=O)([O-])OC[C@H]3O[C@@H](n4cnc5c(N)ncnc54)[C@H](O)[C@@H]3O)[C@@H](O)[C@H]2O)c1
Reaction SMILES (left to right): *N[C@@H](COP(=O)([O-])OCC(C)(C)[C@@H](O)C(=O)NCCC(=O)NCCSC(=O)/C=C/C)C(*)=O.NC(=O)C1=CN([C@@H]2O[C@H](COP(=O)([O-])OP(=O)([O-])OC[C@H]3O[C@@H](N4C=NC5=C4N=CN=C5N)[C@H](O)[C@@H]3O)[C@@H](O)[C@H]2O)C=CC1.[H+]>>*N[C@@H](COP(=O)([O-])OCC(C)(C)[C@@H](O)C(=O)NCCC(=O)NCCSC(=O)CCC)C(*)=O.NC(=O)C1=CC=C[N+]([C@@H]2O[C@H](COP(=O)([O-])OP(=O)([O-])OC[C@H]3O[C@@H](N4C=NC5=C4N=CN=C5N)[C@H](O)[C@@H]3O)[C@@H](O)[C@H]2O)=C1
Status: approved, chemically balanced.

Enzymes curated in Swiss-Prot (3 proteins, 3 organisms):
- Bacillus subtilis (strain 168): fabI, Enoyl-[acyl-carrier-protein] reductase [NADH] FabI (P54616; physiological direction left-to-right; experimental; PMID:11007778)
- Escherichia coli (strain K12): fabI, Enoyl-[acyl-carrier-protein] reductase [NADH] FabI (P0AEK4; physiological direction left-to-right; experimental; PMID:10629181, PMID:11007778, PMID:7592873, PMID:8119879, PMID:8910376)
- Vibrio cholerae serotype O1 (strain ATCC 39315 / El Tor Inaba N16961): fabV, Enoyl-[acyl-carrier-protein] reductase [NADH] 1 (Q9KRA3; physiological direction left-to-right; experimental; PMID:18032386)

Literature: PMID:11007778, PMID:10629181, PMID:18032386, PMID:8119879, PMID:7592873
